Pathway figure: Review Study of the Participation of Late Domains in Sorting and Transport of Viral Factors to Exosomes
Paper: A Review Study of the Participation of Late Domains in Sorting and Transport of Viral Factors to Exosomes. Manuel Adrián Velázquez-Cervantes, et al. Life (Basel). 2023 Sep;13(9):1842. PMC10532540, F4
Text mining of the figure suggests these Homo sapiens genes: KIAA1755, PTPN11, IVNS1ABP, S100B, MIR19A, IFITM3

Caption: Hijacking of the exosomal pathway by viruses. The association between exosomes and viruses is not clear; however, it has been observed that exosomes before a viral infection can act by facilitating or inhibiting the infection. In the first case, it improves infectivity of many viruses, such as LGTV, WNV, DENV-2, ZIKV, HCV, HIV-1, RSV, and SARS-CoV-2, by hijacking the exosomal pathway to transport viral, cellular or immune response factors to other neighboring or distant cells, exosomes being a Trojan horse that allows the dissemination and replication of viruses without the detection of the immune system, and alter non-permissive cells for better propagation of these viral agents. In the second case, exosomes can act as antigen-presenting vesicles and activate CD4 T cells.
